Olfr1255 (MGI:MGI:3031089)
GO-CAM causal activity model. Organism: Mus musculus.

Annotated activities:
- Or4c12b acts causally upstream of or within G protein-coupled receptor signaling pathway [sequence alignment: PMID 14611657]
- Or4c12b acts causally upstream of or within sensory perception of smell [sequence alignment: PMID 14611657]
- Or4c12b has olfactory receptor activity [sequence alignment: PMID 14611657]
Other statements:
- Or4c12b (located in membrane) [sequence alignment: PMID 14611657]